Type: complex
Organism: Homo sapiens

Curated causal relations that act on it:
1. NCAPD2 (Condensin complex subunit 1) is a component of [this complex].
  Evidence (PMID 32445620; Homo sapiens): The majority of higher eukaryotes, including humans, have two condensins, [this complex] (CI) and II (CII) Although sharing the same SMC subunits (SMC2 and SMC4), [this complex] and II have distinct non-SMC regulatory subunits, including the kleisin subunit (CAP-H and CAP-H2, respectively) and a pair of HEAT repeat subunits (CAP-D2/G and CAP-D3/G2, respectively; Figure 1B). the combined actions of both condensins contribute to formation of a nested-loop architecture necessary to achieve the highest level of chromosome compaction.
2. NCAPG (Condensin complex subunit 3) is a component of [this complex].
  Evidence (PMID 32445620; Homo sapiens): The majority of higher eukaryotes, including humans, have two condensins, [this complex] (CI) and II (CII) Although sharing the same SMC subunits (SMC2 and SMC4), [this complex] and II have distinct non-SMC regulatory subunits, including the kleisin subunit (CAP-H and CAP-H2, respectively) and a pair of HEAT repeat subunits (CAP-D2/G and CAP-D3/G2, respectively; Figure 1B). the combined actions of both condensins contribute to formation of a nested-loop architecture necessary to achieve the highest level of chromosome compaction.
3. NCAPH (Condensin complex subunit 2) is a component of [this complex].
  Evidence (PMID 32445620; Homo sapiens): The majority of higher eukaryotes, including humans, have two condensins, [this complex] (CI) and II (CII) Although sharing the same SMC subunits (SMC2 and SMC4), [this complex] and II have distinct non-SMC regulatory subunits, including the kleisin subunit (CAP-H and CAP-H2, respectively) and a pair of HEAT repeat subunits (CAP-D2/G and CAP-D3/G2, respectively; Figure 1B). the combined actions of both condensins contribute to formation of a nested-loop architecture necessary to achieve the highest level of chromosome compaction.
4. SMC2 (Structural maintenance of chromosomes protein 2) is a component of [this complex].
  Evidence (PMID 32445620; Homo sapiens): The majority of higher eukaryotes, including humans, have two condensins, [this complex] (CI) and II (CII) Although sharing the same SMC subunits (SMC2 and SMC4), [this complex] and II have distinct non-SMC regulatory subunits, including the kleisin subunit (CAP-H and CAP-H2, respectively) and a pair of HEAT repeat subunits (CAP-D2/G and CAP-D3/G2, respectively; Figure 1B). the combined actions of both condensins contribute to formation of a nested-loop architecture necessary to achieve the highest level of chromosome compaction.
5. SMC4 (Structural maintenance of chromosomes protein 4) is a component of [this complex].
  Evidence (PMID 32445620; Homo sapiens): The majority of higher eukaryotes, including humans, have two condensins, [this complex] (CI) and II (CII) Although sharing the same SMC subunits (SMC2 and SMC4), [this complex] and II have distinct non-SMC regulatory subunits, including the kleisin subunit (CAP-H and CAP-H2, respectively) and a pair of HEAT repeat subunits (CAP-D2/G and CAP-D3/G2, respectively; Figure 1B). the combined actions of both condensins contribute to formation of a nested-loop architecture necessary to achieve the highest level of chromosome compaction.

Regulated entity: Condensin I
Identifier: SIGNOR-C341
Members: SMC2, NCAPH, NCAPD2, NCAPG, SMC4